EC 5.4.99.13, isobutyryl-CoA mutase (SABIO-RK enzyme)
Other names: 2-methylpropanoyl-CoA CoA-carbonylmutase; isobutyryl coenzyme A mutase; butyryl-CoA:isobutyryl-CoA mutase
Class: Isomerases > Intramolecular transferases (mutases) > Transferring other groups

Reactions measured:
- 2-Methylpropanoyl-CoA <-> Butanoyl-CoA
- 3-Methylbutanoyl-CoA <-> Pivalyl-CoA